REN (Homo sapiens): relations recorded in Comparative Toxicogenomics Database
Gene-to-gene relations here were derived automatically, often by joining two papers through a shared chemical. They need not mean that one gene acts on the other.

REN catalyses a step that precedes the step catalysed by ABCB1 [PMID 18679781, 22464980]; AGT [PMID 11549694, 12088862, 18679781, 19371736, 20175999, 22100847 and 1 more]; KCNJ5 [PMID 18679781, 22798349]; NPPA [PMID 2434734, 2931268, 18679781].
REN changes the state of AGT [PMID 4289389, 4322712, 4330891, 4360430, 12045255, 12927775 and 2 more]; NR3C1 [PMID 11861974, 15774500, 18679781]; NR3C2 [PMID 15362971, 15761029, 17105867, 18679781, 22074142, 22798426 and 1 more]; TSG101 [PMID 18679781, 22798426].
REN controls production of aldosterone [PMID 18679781].
REN has its expression controlled by AGT.
REN has its state changed by IFNG [PMID 9256163]; TNF [PMID 9256163].
REN is affected by (R)-adrenaline [PMID 6314140, 8592096]; 1-(propan-2-ylamino)-3-(2-prop-2-enoxyphenoxy)-2-propanol [PMID 6173514, 6344036, 7023672, 7049707]; 17alpha-ethynylestradiol [PMID 11095476]; 17beta-estradiol [PMID 31614463]; 18alpha-glycyrrhetinic acid [PMID 20460744]; 4-[1-hydroxy-2-(1-phenoxypropan-2-ylamino)propyl]phenol [PMID 31167]; CGP 52608 [PMID 28238834]; Clonidine [PMID 238481, 998518, 3007707, 3913757, 6337028, 6991409 and 3 more]; EC 3.4.15.1 (peptidyl-dipeptidase A) inhibitor [PMID 231700, 1330361, 1647690, 1668233, 3071592, 3152422 and 12 more]; Guanfacine [PMID 1305723, 3520085]; ICI 118551 [PMID 6314140]; Isradipine [PMID 2550243]; Lactic Acid [PMID 30851411]; O-methyleugenol [PMID 32234424]; Ranitidine [PMID 1972605]; Resveratrol [PMID 23557933]; Soyasaponin II [PMID 20460744]; acebutolol [PMID 6110712, 6118215]; acetylsalicylic acid [PMID 7994448, 19805643]; actinomycin D [PMID 9203624]; aflatoxin B1 [PMID 27153756]; albuterol [PMID 2829953]; aldosterone [PMID 9124547]; aliskiren [PMID 15662231, 18802783, 18957387]; alprenolol [PMID 923630].
REN is affected by aluminium phosphide [PMID 2200784]; amlodipine [PMID 11078175]; antihypertensive agent [PMID 3142437]; atenolol [PMID 3142437, 3333524, 6756707, 9300315, 14639093, 18957387]; benazepril [PMID 1316404, 10836730, 11501062]; bendroflumethiazide [PMID 62162]; benzo[a]pyrene [PMID 27901495]; bisphenol A; bucladesine [PMID 9256163]; bumetanide [PMID 7040495, 16635047]; bunitrolol [PMID 6113146]; caffeine [PMID 1860718, 3020089, 8244516]; calcitriol [PMID 10052739]; candesartan [PMID 18679781]; carvedilol [PMID 2454358, 2454359]; chlorthalidone [PMID 796642, 1116335, 3319646]; colforsin daropate hydrochloride [PMID 9256163]; cortisol [PMID 7473517, 15743397]; cycloheximide [PMID 9203624]; cyclosporin A [PMID 1851318, 3300326]; desflurane [PMID 8017643]; dexamethasone [PMID 174842, 3142437]; diethylstilbestrol [PMID 45830]; dihydralazine [PMID 3383316]; diltiazem [PMID 2222951].
REN is affected by diuretic [PMID 62162]; dobutamine [PMID 9203624, 9209250]; doxazosin [PMID 7818152]; enalapril [PMID 1330361, 2994932, 11078175, 12434137, 18679781, 19536436 and 1 more]; esmolol [PMID 2569849]; estrogen [PMID 185040]; fenoterol [PMID 2829953, 9209250]; fentanyl [PMID 3284271]; furosemide [PMID 599795, 1924052, 3530574, 3893163, 4028619, 7954537 and 5 more]; glycyrrhizinic acid [PMID 20460744]; halothane [PMID 3281763]; hydralazine [PMID 231700, 923630, 2203898, 2953239, 3154321]; hydrochlorothiazide [PMID 1930859, 2920503, 11135058, 12569265]; indapamide [PMID 6578003]; indometacin [PMID 119300, 439781, 929154, 3530574, 3884224, 4028619 and 5 more]; irbesartan [PMID 14639093]; isoflurane [PMID 1897344, 3281763, 3284271]; isoprenaline [PMID 1653766, 6103674, 6314140, 7804848, 9539862, 11709406 and 1 more]; ketamine [PMID 6349867]; ketoconazole [PMID 2632720]; ketoprofen [PMID 1924052]; labetalol [PMID 1897344, 2524958, 7013770, 7988622]; lipopolysaccharide [PMID 9256163]; lisinopril dihydrate [PMID 2550029]; losartan [PMID 7965263, 8403307, 9431853, 12569265, 28578904].
REN is affected by magnesium sulfate [PMID 1874207]; methylmercury chloride [PMID 23179753]; metoprolol [PMID 2454358]; minoxidil [PMID 28811]; naloxone [PMID 3157294]; naproxen [PMID 2203262]; nicardipine [PMID 1867428]; nifedipine [PMID 3142437, 3313686, 3326920, 3544790, 6184561, 6354932]; nitrendipine [PMID 2869952, 6734029]; nitroglycerin [PMID 9527094]; nitroprusside [PMID 453612, 1867428, 2413294, 2434793, 2569849, 3152422 and 6 more]; paracetamol [PMID 455818, 1825077]; perindopril [PMID 2549899, 2605800]; phentolamine [PMID 6173514]; phenylephrine [PMID 2847676]; pindolol [PMID 791319, 973972, 7104148]; piperidines [PMID 18679781]; prazosin [PMID 6173514, 6258839, 7023672]; probenecid [PMID 7040495]; propofol [PMID 8017643]; propranolol [PMID 145319, 200433, 637424, 653302, 791319, 1103606 and 8 more]; prostaglandin E1 [PMID 9195357]; ramipril [PMID 1327051]; reboxetine [PMID 16717144]; ritodrine [PMID 31167].
REN is affected by sildenafil citrate [PMID 15613622]; sodium atom [PMID 1930859, 11299228]; soyasaponin I [PMID 19060406, 20460744]; spironolactone [PMID 9595286, 12014310, 20016520]; sulindac [PMID 2203262, 3884224, 4028619]; terbutaline [PMID 9203624, 9256163]; theophylline [PMID 7743391]; tienilic acid [PMID 6756707]; trandolapril [PMID 16635047, 27428043]; valproic acid [PMID 29154799]; valsartan [PMID 10836730, 11501062].
REN is in a complex with RORA.